Reaction: a factor VII = Factor-VIIa
Not balanced or not checked.
Compounds:
- a factor VII (MNXM17614; metacycM:Factor-VII)
- Factor-VIIa (MNXM17615; seedM:cpd27048)

The same reaction in each source database:
- ModelSEED: Factor-VII = Factor-VIIa

Names: prekallikrein activator; 3.4.21.38-RXN.c; Hageman factor (activated); Hageman factor beta-fragment; Hageman factor fragment HFf; activated beta; blood-coagulation factor XII; blood-coagulation factor XIIabeta; blood-coagulation factor XIIf; coagulation factor XIIa; kallikreinogen activator; prealbumin activator
EC numbers: 3.4.21.38 (coagulation factor XIIa)
Source identifiers: ModelSEED rxn18093
MetaNetX MNXR174447
